Inhibition of n-linked glycosylation leads to liver injury
Homo sapiens pathway, WikiPathways WP5697
Classified as: liver disease pathway; hepatic stellate cell

Molecular Adverse Outcome Pathway for AOP 285, "Inhibition of N-linked glycosylation leads to liver injury". Key Event nodes and the relationships between them are from AOP-Wiki RDF 97191db (2026-08-01); the green pathway nodes are the molecular pathways mapped to each Key Event and approved in the molAOP Builder (snapshot 2026-08-13).

Interactions (the order is not curated; it follows the arrows of the diagram):
1. KE459: Increase, Liver steatosis is linked to [Fatty acid beta-oxidation]
2. KE459: Increase, Liver steatosis is linked to [Lipid metabolism pathway]
3. KE459: Increase, Liver steatosis is linked to [Fatty acid transporters]
4. KE459: Increase, Liver steatosis is linked to [Fatty acid and lipoprotein transport in hepatocytes]
5. KE1604: Inhibition of N-linked glycosylation -> KE1605: Accumulation of misfolded proteins
6. KE1605: Accumulation of misfolded proteins is linked to [Unfolded protein response]
7. KE1605: Accumulation of misfolded proteins -> KE1512: Unfolded Protein Response
8. KE1512: Unfolded Protein Response is linked to [Unfolded protein response]
9. KE1512: Unfolded Protein Response -> KE1262: Apoptosis
10. KE1262: Apoptosis is linked to [Apoptosis modulation and signaling]
11. KE1262: Apoptosis is linked to [Apoptosis]
12. KE1262: Apoptosis -> KE1606: Activation, Stellate cell
13. KE1262: Apoptosis -> KE1549: Liver Injury
14. KE1606: Activation, Stellate cell -> KE1549: Liver Injury

Linked pathways: Lipid metabolism pathway; Apoptosis; Fatty acid beta-oxidation; Fatty acid and lipoprotein transport in hepatocytes; Unfolded protein response; Fatty acid transporters; Apoptosis modulation and signaling
Notes on components:
- [Lipid metabolism pathway]: molAOP Builder mapping: high confidence, other connection; assessment relationship=None, basis=None, specificity=None, coverage=None; approved 2026-04-12T16:58:26.778742
- [Apoptosis]: molAOP Builder mapping: high confidence, causative connection; assessment relationship=None, basis=None, specificity=None, coverage=None; approved 2026-04-12T21:38:43.255042
- [Fatty acid beta-oxidation]: molAOP Builder mapping: medium confidence, undefined connection; assessment relationship=None, basis=None, specificity=None, coverage=None; approved 2026-04-12T16:58:52.473186
- [Fatty acid and lipoprotein transport in hepatocytes]: molAOP Builder mapping: medium confidence, causative connection; assessment relationship=causative, basis=likely, specificity=includes, coverage=keysteps; approved 2026-07-29T16:50:50.246329
- [Unfolded protein response]: molAOP Builder mapping: high confidence, responsive connection; assessment relationship=responsive, basis=known, specificity=specific, coverage=keysteps; approved 2026-07-29T16:18:23.366688
- [Fatty acid transporters]: molAOP Builder mapping: medium confidence, undefined connection; assessment relationship=None, basis=None, specificity=None, coverage=None; approved 2026-04-12T16:58:33.573911
- [Apoptosis modulation and signaling]: molAOP Builder mapping: high confidence, responsive connection; assessment relationship=responsive, basis=known, specificity=includes, coverage=keysteps; approved 2026-07-29T16:49:46.805026
- [Unfolded protein response]: molAOP Builder mapping: high confidence, causative connection; assessment relationship=causative, basis=known, specificity=specific, coverage=complete; approved 2026-07-29T16:18:45.789875
References:
- Martens M et al. (2022) Providing Adverse Outcome Pathways from the AOP-Wiki in a Semantic Web Format to Increase Usability and Accessibility of the Content Appl In Vitro Toxicol. PMID 35388368
- Martens M et al. (2018) Introducing WikiPathways as a Data-Source to Support Adverse Outcome Pathways for Regulatory Risk Assessment of Chemicals and Nanomaterials Front Genet. PMID 30622555